Reaction: TRG-GLN + H2O = TRG-GLU + NH4(+)
Not balanced or not checked.

The same reaction in each source database:
- ModelSEED: H2O + TRG-GLN = NH3 + TRG-GLU

Names: CHEBTRGD-RXN.c
EC numbers: 3.5.1.-
Source identifiers: ModelSEED rxn27757
MetaNetX MNXR178125
